Dagla (MGI:MGI:2677061)
Organism: Mus musculus
Type: Gene Ontology causal activity model

Annotated activities:
- Dagla acts causally upstream of or within neuroblast proliferation (occurs in brain subventricular zone) [mutant phenotype: PMID 20147530]
- Dagla acts causally upstream of or within neurogenesis [mutant phenotype: PMID 20147530]
- Dagla acts causally upstream of or within neuroblast proliferation (occurs in hippocampus) [mutant phenotype: PMID 20147530]
- Dagla has monoacylglycerol lipase activity; causally upstream of or within cannabinoid biosynthetic process (occurs in liver; primary output 2-arachidonoylglycerol) [mutant phenotype: PMID 20147530]
- Dagla has monoacylglycerol lipase activity; causally upstream of or within biosynthetic process (occurs in brain; primary output 2-arachidonoylglycerol) [mutant phenotype: PMID 20147530]
- Dagla has monoacylglycerol lipase activity; causally upstream of or within cannabinoid biosynthetic process (occurs in spinal cord; primary output 2-arachidonoylglycerol) [mutant phenotype: PMID 20147530]
Other statements:
- Dagla (located in varicosity (part of cerebral cortex)) [direct assay: PMID 20962221]